Target gene regulatory network, NFKB/RelA:P50
Computational modeling with forward and reverse engineering links signaling network and genomic regulatory responses: NF-κB signaling-induced gene expression responses in inflammation. Shih Chi Peng, et al. BMC Bioinformatics. 2010;11:308-308. PMC2889938, F2

The target gene regulatory network, NF-κB/RelA:P50. The most common NF-κB in the canonical NF-κB signaling pathway is a heterodimer that is composed of RelA and P50. RelA and P50 also can form homodimers and regulate gene expression. The regulatory relationships of NF-κB/RelA:P50 were obtained from the TRANFAC database and the MetaCore™ analytical suite, which both are knowledge bases, and the data were collected from manually curated peer-reviewed literature. Based on these databases, we filtered out some target genes of NF-κB/RelA:P50 that expressed insignificantly in the LPS-induced gene profiles. The regulatory network of NF-κB/RelA:P50 finally consisted of 54 total target genes with 77 transcription regulatory interactions.

Text mining of the figure suggests these Homo sapiens genes: CXCL1, IL2RA, TIMP1, CXCL9, GBP1, CCL11, TAP1, VCAM1, PTPN13, RELB, JUNB, BIRC3, IL15RA, TNF, YY1, MYC, RELA, NFKB1, CXCL5, IL10, IL15, LTB, IGKC, STAT4, CD69, SOCS3, CCL19, CXCL2, FAS, NFKBIA, FN1, BCL2L1, BCL2, IRF1, IRF7, F3, SELP, IL1B, SLC11A2, MMP9, CCL3, HLA-DMB, ICAM1, CSF2, PTK2, IL6, TGFB1, IL23A, SMAD7
